4-(4-(4-fluorophenoxy)benzenesulfonylamino)tetrahydropyran-4-carboxylic acid hydroxyamide
Homo sapiens, Comparative Toxicogenomics Database, MeSH C532757

4-(4-(4-fluorophenoxy)benzenesulfonylamino)tetrahydropyran-4-carboxylic acid hydroxyamide results in decreased activity of protein:
- MMP13, MMP2, MMP9 (PMID 23611293)
